Ang1 and Ang2 bind to Tie2 with similar affinities; however, whereas Ang1 is an agonist, the ability of Ang2 to activate Tie2 appears to depend on the cell type and context
Inducing Angiogenesis, a Key Step in Cancer Vascularization, and Treatment Approaches. Harman Saman, et al. Cancers (Basel). 2020 May;12(5):1172. PMC7281705, F3

Ang1 and Ang2 bind to Tie2 with similar affinities; however, whereas Ang1 is an agonist, the ability of Ang2 to activate Tie2 appears to depend on the cell type and context. The activation of the Tie2 pathway results in the inhibition of apoptosis, cell survival and migration.

Automatic matches of the figure's words to Homo sapiens gene names (unchecked): SCD, TIE1, EGF, GRB2, GRB7, RHOA, RAC1, PAK1
